cd164 (ZFIN:ZDB-GENE-030131-1598)
Organism: Danio rerio
Type: Gene Ontology causal activity model

Annotated activities:
- cd164 acts causally upstream of or within renal system process [mutant phenotype: PMID 22976307]